A KEGG ortholog group

Functional classification:
  KEGG Orthology (KO) > Brite Hierarchies > Protein families: genetic information processing > DNA replication proteins
  Enzymes > 5. Isomerases > 5.6  Isomerases altering macromolecular conformation > 5.6.2  Enzymes altering nucleic acid conformation > 5.6.2.2  DNA topoisomerase (ATP-hydrolysing)
  DNA replication proteins > Prokaryotic type > DNA Topoisomerases

The ortholog described above: reverse gyrase
KEGG ortholog K03170
Symbol: topG, rgy
EC: 5.6.2.2, 5.6.2.-

Cross-references:
  COG: COG1110
  GO: 0003918 0003678

References:
  Declais AC et al. Reverse gyrase, the two domains intimately cooperate to promote positive supercoiling. J Biol Chem 275:19498-504 (2000) doi:10.1074/jbc.M910091199
